Flavonoid biosynthesis (KEGG pathway; reactions matched in BKMS-react)

- caffeoyl-CoA O-methyltransferase (EC 2.1.1.104) [Arabidopsis thaliana At1g67980, At4g26220, CCOAOMT1]; tricin synthase (EC 2.1.1.175): S-adenosyl-L-methionine + caffeoyl-CoA = S-adenosyl-L-homocysteine + feruloyl-CoA
   note: natural substrates
   ids: KEGG R01942; MetaCyc CAFFEOYL-COA-O-METHYLTRANSFERASE-RXN; SABIO-RK 1995; BRENDA BR43863
- desmethylxanthohumol 6'-O-methyltransferase (EC 2.1.1.338): S-adenosyl-L-methionine + desmethylxanthohumol = S-adenosyl-L-homocysteine + xanthohumol
   note: O-methyltransferase; natural substrates
   ids: KEGG R08004; MetaCyc RXN-7821; BRENDA BR51956
- shikimate O-hydroxycinnamoyltransferase (EC 2.3.1.133) [Arabidopsis thaliana HST]; rosmarinate synthase (EC 2.3.1.140); quinate O-hydroxycinnamoyltransferase (EC 2.3.1.99): 4-coumaroyl-CoA + shikimate = CoA + 4-coumaroylshikimate
   note: natural substrates
   ids: KEGG R02416; MetaCyc 2.3.1.133-RXN; SABIO-RK 2354; BRENDA BR43994
- acridone synthase (EC 2.3.1.159); chalcone synthase (EC 2.3.1.74) [Arabidopsis thaliana CHS; Bacillus subtilis subsp. subtilis str. 168 bcsA]: 3 malonyl-CoA + 4-coumaroyl-CoA = 4 CoA + naringenin chalcone + 3 CO2
   note: multi-step reaction; natural substrates, multi-step reaction
   ids: KEGG R01613; MetaCyc NARINGENIN-CHALCONE-SYNTHASE-RXN; SABIO-RK 1758; BRENDA BR44076
- 6'-deoxychalcone synthase (EC 2.3.1.170): 3 malonyl-CoA + 4-coumaroyl-CoA + NADPH + H+ = 4 CoA + isoliquiritigenin + 3 CO2 + NADP+ + H2O
   note: natural substrates
   ids: KEGG R06568; MetaCyc RXN-3142; BRENDA BR48507
- shikimate O-hydroxycinnamoyltransferase (EC 2.3.1.133) [Arabidopsis thaliana HST]; quinate O-hydroxycinnamoyltransferase (EC 2.3.1.99): 4-coumaroyl-CoA + quinate = CoA + 4-coumaroylquinate
   note: natural substrates
   ids: KEGG R07432; MetaCyc RXN-2601; SABIO-RK 15622; BRENDA BS320439
-  (EC 2.3.1); shikimate O-hydroxycinnamoyltransferase (EC 2.3.1.133) [Arabidopsis thaliana HST]; quinate O-hydroxycinnamoyltransferase (EC 2.3.1.99): caffeoyl-CoA + shikimate = CoA + 5-O-caffeoylshikimate
   note: natural substrates
   ids: KEGG R07433; MetaCyc RXN-2621; SABIO-RK 15620; BRENDA BS320440
-  (EC 2.3.1); chalcone synthase (EC 2.3.1.74) [Arabidopsis thaliana CHS; Bacillus subtilis subsp. subtilis str. 168 bcsA]: 3 malonyl-CoA + cinnamoyl-CoA = 4 CoA + pinocembrin chalcone + 3 CO2
   note: natural substrates
   ids: KEGG R07987; MetaCyc RXN-7645; SABIO-RK 8192; BRENDA BS454954
- acridone synthase (EC 2.3.1.159); chalcone synthase (EC 2.3.1.74) [Arabidopsis thaliana CHS; Bacillus subtilis subsp. subtilis str. 168 bcsA]: Feruloyl-CoA + 3 Malonyl-CoA <=> Homoeriodictyol chalcone + 4 CoA + 3 CO2
   note: natural substrates
   ids: KEGG R07989; SABIO-RK 15562
- chalcone synthase (EC 2.3.1.74) [Arabidopsis thaliana CHS; Bacillus subtilis subsp. subtilis str. 168 bcsA]: Caffeoyl-CoA + 3 Malonyl-CoA <=> Eriodictyol chalcone + 4 CoA + 3 CO2
   note: natural substrates
   ids: KEGG R07988
- leucoanthocyanidin reductase (EC 1.17.1.3): (2R,3S)-catechin + NADP+ + H2O = 2,3-trans-3,4-cis-leucocyanidin + NADPH + H+
   note: leucoanthocyanidin reductase   possibly intermediate (quinone methide); natural substrates
   ids: KEGG R06532; MetaCyc RXN-1484; BRENDA BR47371
- aureusidin synthase (EC 1.21.3.6): 2 2',3,4,4',6'-Peptahydroxychalcone 4'-O-glucoside + Oxygen <=> 2 Aureusidin 6-O-glucoside + 2 H2O
   note: natural substrates
   ids: KEGG R08010; MetaCyc RXN-3102; BRENDA BR48038
- chalcone 4'-O-glucosyltransferase (EC 2.4.1.286): UDP-alpha-D-glucose + naringenin chalcone = UDP + 2',4,4',6'-tetrahydroxychalcone 4'-O-beta-D-glucoside
   note: natural substrates
   ids: KEGG R08006; MetaCyc RXN-8453; BRENDA BR50182
- chalcone 4'-O-glucosyltransferase (EC 2.4.1.286): UDP-alpha-D-glucose + 2',3,4,4',6'-pentahydroxychalcone = UDP + 2',3,4,4',6'-pentahydroxychalcone 4'-O-beta-D-glucoside
   note: natural substrates
   ids: KEGG R08007; MetaCyc RXN-8455; BRENDA BR50183
- isoflavone 7-O-glucosyltransferase (EC 2.4.1.170) [Homo sapiens UGT3A1, UGT3A2; Mus musculus Ugt3a1, Ugt3a2]; flavanone 7-O-beta-glucosyltransferase (EC 2.4.1.185) [Homo sapiens UGT3A2; Mus musculus Ugt3a2]; flavonol 7-O-beta-glucosyltransferase (EC 2.4.1.237) [Arabidopsis thaliana UGT71C1, UGT71C4, UGT73B2, UGT74F1, UGT76E12, UGT89B1]; phlorizin synthase (EC 2.4.1.357); flavone 7-O-beta-glucosyltransferase (EC 2.4.1.81): UDP-alpha-D-glucose + naringenin = UDP + 7-O-beta-D-glucosylnaringenin
   note: flavanone 7-O-beta-glucosyltransferase; natural substrates
   ids: KEGG R02897; MetaCyc RXN-5381; BRENDA BS322991
- chalcone isomerase (EC 5.5.1.6) [Arabidopsis thaliana CHI1, CHI2, CHI3]: 4,2',4'-trihydroxychalcone = (2S)-4',7-dihydroxyflavanone
   note: chalcone isomerase; Functional and structural studies have indicated that chalcone isomerase, catalyzing the first step towards isoflavonoids, accelerates the stereochemically defined intramolecular cyclization of chalcones into biologically active (2S)-flavanones by selectively binding an ionized chalcone in a conformation conducive to ring closure in a diffusion-controlled reaction.; natural substrates
   ids: KEGG R06556; MetaCyc RXN-3221; SABIO-RK 6132; BRENDA BS1265,BS379031,BS444831
- flavanone 4-reductase (EC 1.1.1.234) [Arabidopsis thaliana DFRA]: (2S)-naringenin + NADPH + H+ = apiforol + NADP+
   note: flavanone 4-reductase   dihydroflavonol 4-reductase; natural substrates
   ids: KEGG R06610; MetaCyc RXN-14425; BRENDA BS187859
- flavanone 3-dioxygenase (EC 1.14.11.9) [Arabidopsis thaliana F3H, FLS1]: (2S)-naringenin + 2-oxoglutarate + O2 = (2R,3R)-dihydrokaempferol + succinate + CO2
   note: flavanone 3beta-hydroxylase; natural substrates
   ids: KEGG R02444; MetaCyc NARINGENIN-3-DIOXYGENASE-RXN; BRENDA BS288657,BS402787
- anthocyanidin synthase (EC 1.14.20.4) [Arabidopsis thaliana LDOX]; flavone synthase I (EC 1.14.20.5): (2S)-naringenin + 2-oxoglutarate + O2 = apigenin + succinate + H2O + CO2
   note: flavone synthase I; natural substrates
   ids: KEGG R02445; MetaCyc RXN-7686; BRENDA BS371268
- dihydroflavonol 4-reductase (EC 1.1.1.219) [Arabidopsis thaliana DFRA]; flavanone 4-reductase (EC 1.1.1.234) [Arabidopsis thaliana DFRA]: (2S)-eriodictyol + NADPH = luteoforol + NADP+
   note: flavanone 4-reductase   dihydroflavonol 4-reductase; natural substrates
   ids: KEGG R04901; MetaCyc RXN-14422; BRENDA BS187860
- flavone synthase I (EC 1.14.20.5): (2S)-eriodictyol + 2-oxoglutarate + O2 = luteolin + succinate + CO2 + H2O
   note: flavone synthase I; natural substrates
   ids: KEGG R03590; MetaCyc RXN-7687; BRENDA BS386857
- dihydroflavonol 4-reductase (EC 1.1.1.219) [Arabidopsis thaliana DFRA]: (+)-dihydroquercetin + NADPH = cis-3,4-leucocyanidin + NADP+
   note: dihydrokaempferol 4-reductase; Also acts, in the reverse direction, on |FRAME: CPD-474| and |FRAME: CPD-7087|; each dihydroflavonol is reduced to the corresponding cis-flavan-3,4-diol. NAD+ can act instead of NADP+, but more slowly. Involved in the biosynthesis of anthocyanidins in plants.; natural substrates
   ids: KEGG R03636; MetaCyc RXN-600; BRENDA BS230654,BS371573
- dihydroflavonol 4-reductase (EC 1.1.1.219) [Arabidopsis thaliana DFRA]: (+)-dihydrokaempferol + NADPH = cis-3,4-leucopelargonidin + NADP+
   note: dihydrokaempferol 4-reductase; natural substrates
   ids: KEGG R03123; MetaCyc DIHYDROKAEMPFEROL-4-REDUCTASE-RXN; BRENDA BS230655,BS394832
- dihydroflavonol 4-reductase (EC 1.1.1.219) [Arabidopsis thaliana DFRA]: (+)-dihydromyricetin + NADPH = cis-3,4-leucodelphinidin + NADP+
   note: dihydrokaempferol 4-reductase; Also acts, in the reverse direction, on |FRAME: CPD-474| and |FRAME: CPD-7087|; each dihydroflavonol is reduced to the corresponding cis-flavan-3,4-diol. NAD+ can act instead of NADP+, but more slowly. Involved in the biosynthesis of anthocyanidins in plants.; natural substrates
   ids: KEGG R05038; MetaCyc RXN-7784; BRENDA BS230656
-  (EC 2.3.1); shikimate O-hydroxycinnamoyltransferase (EC 2.3.1.133) [Arabidopsis thaliana HST]; quinate O-hydroxycinnamoyltransferase (EC 2.3.1.99): caffeoyl-CoA + quinate = CoA + 5-O-caffeoylquinate
   note: natural substrates
   ids: KEGG R01945; MetaCyc RXN-2622; SABIO-RK 1998; BRENDA BS321558
- flavanone 7-O-beta-glucosyltransferase (EC 2.4.1.185) [Homo sapiens UGT3A2; Mus musculus Ugt3a2]: UDP-glucose + hesperetin = UDP + hesperetin 7-O-glucoside
   note: natural substrates
   ids: KEGG R08021; MetaCyc RXN-7755; BRENDA BS322276
-  (EC 2.4.1): Naringenin chalcone + UDP-glucose <=> Phlorizin chalcone + UDP
   note: chalcone 2'-O-glucosyltransferase; natural substrates
   ids: KEGG R08013; MetaCyc RXN-8283
- flavanone 7-O-glucoside 2''-O-beta-L-rhamnosyltransferase (EC 2.4.1.236): UDP-L-rhamnose + naringenin 7-O-glucoside = UDP + naringenin 7-O-[beta-L-rhamnosyl-(1-2)-beta-D-glucoside]
   note: flavanone 7-O-glucoside 2''-O-beta-L-rhamnosyltransferase; natural substrates
   ids: KEGG R06820; MetaCyc RXN-5002; SABIO-RK 6395; BRENDA BS371213
-  (EC 2.4.1); flavanone 7-O-glucoside 2''-O-beta-L-rhamnosyltransferase (EC 2.4.1.236): Hesperetin 7-O-glucoside + UDP-L-rhamnose <=> Neohesperidin + UDP
   note: natural substrates
   ids: KEGG R08022; MetaCyc RXN-7760; SABIO-RK 11910
- flavone synthase I (EC 1.14.20.5); flavonol synthase (EC 1.14.20.6) [Arabidopsis thaliana FLS1, FLS3, FLS4, FLS5, FLS6]: (+)-trans-dihydrokaempferol + 2-oxoglutarate + O2 = kaempferol + succinate + CO2 + H2O
   note: Dihydrokaempferol dioxygenase   flavonol synthase; natural substrates
   ids: KEGG R03126; MetaCyc RXN1F-93; BRENDA BS371221,BS373077
- anthocyanidin synthase (EC 1.14.20.4) [Arabidopsis thaliana LDOX]; flavonol synthase (EC 1.14.20.6) [Arabidopsis thaliana FLS1, FLS3, FLS4, FLS5, FLS6]: (2R,3R)-trans-dihydroquercetin + 2-oxoglutarate + O2 = quercetin + succinate + CO2 + H2O
   note: flavonol synthase; natural substrates
   ids: KEGG R02160; MetaCyc RXN-527; SABIO-RK 2139; BRENDA BS371257,BS373098
- anthocyanidin reductase [(2S)-flavan-3-ol-forming] (EC 1.3.1.112); anthocyanidin reductase [(2R,3R)-flavan-3-ol-forming] (EC 1.3.1.77) [Arabidopsis thaliana BAN]: delphinidin + 2 NADPH + H+ = (-)-epigallocatechin + 2 NADP+
   note: anthocyanidin reductase   BANYULS; natural substrates
   ids: KEGG R06543; MetaCyc RXN-9723; BRENDA BS373031,BS426281_WOP
-  (EC 1.14.20); anthocyanidin synthase (EC 1.14.20.4) [Arabidopsis thaliana LDOX]: Delphinidin + Succinate + CO2 + 2 H2O <=> Leucodelphinidin + 2-Oxoglutarate + Oxygen + H+
   note: Leucoanthocyanidin dioxygenase   acidification; natural substrates
   ids: KEGG R05037; MetaCyc RXN-7785
- no enzyme assigned; 2-acylphloroglucinol 4-prenyltransferase (EC 2.5.1.136): dimethylallyl diphosphate + naringenin chalcone = diphosphate + desmethylxanthohumol
   note: aromatic prenyltransferase; natural substrates
   ids: KEGG R08003; MetaCyc RXN-7820; BRENDA BS438322
- trans-cinnamate 4-monooxygenase (EC 1.14.14.91) [Arabidopsis thaliana CYP73A5]: Cinnamoyl-CoA + [Reduced NADPH---hemoprotein reductase] + Oxygen <=> p-Coumaroyl-CoA + [Oxidized NADPH---hemoprotein reductase] + H2O
   note: natural substrates, generic, protein
   ids: KEGG R08815
- 5-O-(4-coumaroyl)-D-quinate 3'-monooxygenase (EC 1.14.14.96): trans-5-O-(4-coumaroyl)-D-quinate + [reduced NADPH-hemoprotein reductase] + O2 = trans-5-O-caffeoyl-D-quinate + [oxidized NADPH-hemoprotein reductase] + H2O
   note: natural substrates, generic, protein
   ids: KEGG R04342; BRENDA BR37109
- 5-O-(4-coumaroyl)-D-quinate 3'-monooxygenase (EC 1.14.14.96): trans-5-O-(4-coumaroyl)shikimate + [reduced NADPH-hemoprotein reductase] + O2 = trans-5-O-caffeoylshikimate + [oxidized NADPH-hemoprotein reductase] + H2O
   note: natural substrates, generic, protein
   ids: KEGG R06582; BRENDA BS260915
- flavanoid 3',5'-hydroxylase (EC 1.14.14.81); flavonoid 3'-monooxygenase (EC 1.14.14.82) [Arabidopsis thaliana CYP75B1]: naringenin + [reduced NADPH-hemoprotein reductase] + O2 = eriodictyol + [oxidized NADPH-hemoprotein reductase] + H2O
   note: flavonoid 3'-hydroxylase   flavonoid 3'-monooxygenase   first step of two-step reaction (see R02443, R02442+R04902); natural substrates, generic, protein
   ids: KEGG R02442; BRENDA BS288543,BS372123
- flavanoid 3',5'-hydroxylase (EC 1.14.14.81); flavonoid 3'-monooxygenase (EC 1.14.14.82) [Arabidopsis thaliana CYP75B1]: dihydrokaempferol + [reduced NADPH-hemoprotein reductase] + O2 = dihydroquercetin + [oxidized NADPH-hemoprotein reductase] + H2O
   note: first step of two-step reaction (see R03125, R03124+R03639)   subsequently R03639, catalyzed by flavonoid 3',5'-hydroxylase (ec 1.14.13.88); natural substrates, generic, protein
   ids: KEGG R03124; BRENDA BS288544
- flavanoid 3',5'-hydroxylase (EC 1.14.14.81); flavonoid 3'-monooxygenase (EC 1.14.14.82) [Arabidopsis thaliana CYP75B1]: apigenin + [reduced NADPH-hemoprotein reductase] + O2 = luteolin + [oxidized NADPH-hemoprotein reductase] + H2O
   note: flavonoid 3'-hydroxylase; natural substrates, generic, protein
   ids: KEGG R06537; BRENDA BS288545
- flavanoid 3',5'-hydroxylase (EC 1.14.14.81); flavonoid 3'-monooxygenase (EC 1.14.14.82) [Arabidopsis thaliana CYP75B1]: kaempferol + [reduced NADPH-hemoprotein reductase] + O2 = quercetin + [oxidized NADPH-hemoprotein reductase] + H2O
   note: flavonoid 3'-hydroxylase; natural substrates, generic, protein
   ids: KEGG R06538; BRENDA BS288546
- flavanoid 3',5'-hydroxylase (EC 1.14.14.81): dihydroquercetin + [reduced NADPH-hemoprotein reductase] + O2 = dihydromyricetin + [oxidized NADPH-hemoprotein reductase] + H2O
   note: flavonoid 3',5'-hydroxylase   flavonoid 3',5'-monooxygenase   second step of two-step reaction (see R03125, R03124+R03639); natural substrates, generic, protein
   ids: KEGG R03639; BRENDA BS442378
- anthocyanidin synthase (EC 1.14.20.4) [Arabidopsis thaliana LDOX]: leucocyanidin + 2-oxoglutarate + O2 + H+ = cyanidin + succinate + CO2 + 2 H2O
   note: Leucoanthocyanidin dioxygenase   acidification; natural substrates
   ids: KEGG R05036; BRENDA BS397692
- anthocyanidin synthase (EC 1.14.20.4) [Arabidopsis thaliana LDOX]: Leucocyanidin + 2-Oxoglutarate + Oxygen <=> Taxifolin + Succinate + CO2 + H2O
   note: natural substrates
   ids: KEGG R05723
- flavone synthase I (EC 1.14.20.5): liquiritigenin + 2-oxoglutarate + O2 = 7,4'-dihydroxyflavone + succinate + CO2 + H2O
   note: natural substrates
   ids: KEGG R07712; BRENDA BS397707
- flavanone 3-dioxygenase (EC 1.14.11.9) [Arabidopsis thaliana F3H, FLS1]: Liquiritigenin + 2-Oxoglutarate + Oxygen <=> Garbanzol + Succinate + CO2
   note: natural substrates
   ids: KEGG R07996
- flavonoid 3'-monooxygenase (EC 1.14.14.82) [Arabidopsis thaliana CYP75B1]: Liquiritigenin + [Reduced NADPH---hemoprotein reductase] + Oxygen <=> Butin + [Oxidized NADPH---hemoprotein reductase] + H2O
   note: natural substrates, generic, protein
   ids: KEGG R08002
- flavanoid 3',5'-hydroxylase (EC 1.14.14.81): Eriodictyol + [Reduced NADPH---hemoprotein reductase] + Oxygen <=> Pentahydroxyflavanone + [Oxidized NADPH---hemoprotein reductase] + H2O
   note: flavonoid 3',5'-hydroxylase   flavonoid 3',5'-monooxygenase   second step of two-step reaction (see R02443, R02442+R04902); natural substrates, generic, protein
   ids: KEGG R04902
- flavonoid 3'-monooxygenase (EC 1.14.14.82) [Arabidopsis thaliana CYP75B1]: Garbanzol + [Reduced NADPH---hemoprotein reductase] + Oxygen <=> Fustin + [Oxidized NADPH---hemoprotein reductase] + H2O
   note: natural substrates, generic, protein
   ids: KEGG R08032
- dihydroflavonol 4-reductase (EC 1.1.1.219) [Arabidopsis thaliana DFRA]: 5-Deoxyleucopelargonidin + NADP+ <=> Garbanzol + NADPH + H+
   note: natural substrates
   ids: KEGG R07998
- no enzyme assigned: 5-Deoxyleucopelargonidin <=> Garbanzol
   note: natural substrates
   ids: KEGG R08000
- dihydroflavonol 4-reductase (EC 1.1.1.219) [Arabidopsis thaliana DFRA]: Fisetinidol-4beta-ol + NADP+ <=> Fustin + NADPH + H+
   note: natural substrates
   ids: KEGG R07999
- no enzyme assigned: Fisetinidol-4beta-ol <=> Fustin
   note: natural substrates
   ids: KEGG R08001
- chalcone isomerase (EC 5.5.1.6) [Arabidopsis thaliana CHI1, CHI2, CHI3]: naringenin chalcone = naringenin
   note: chalcone isomerase; natural substrates
   ids: KEGG R02446; MetaCyc APIGNAR-RXN; SABIO-RK 2380; BRENDA BS380128
- no enzyme assigned: Isoliquiritigenin <=> Butein
   note: chalcone 3-hydroxylase; natural substrates
   ids: KEGG R07994
- chalcone isomerase (EC 5.5.1.6) [Arabidopsis thaliana CHI1, CHI2, CHI3]: Pinocembrin chalcone <=> Pinocembrin
   note: natural substrates
   ids: KEGG R07990; MetaCyc RXN-7647
- no enzyme assigned: Eriodictyol chalcone <=> Homoeriodictyol chalcone
   note: natural substrates
   ids: KEGG R08031
- aureusidin synthase (EC 1.21.3.6): 2',4,4',6'-tetrahydroxychalcone 4'-O-beta-D-glucoside + O2 = aureusidin 6-O-beta-D-glucoside + H2O
   note: natural substrates
   ids: KEGG R08008; MetaCyc RXN-8454; BRENDA BR48037
- aureusidin synthase (EC 1.21.3.6): 2',3,4,4',6'-pentahydroxychalcone 4'-O-beta-D-glucoside + O2 = bracteatin 6-O-beta-D-glucoside + H2O
   note: natural substrates
   ids: KEGG R08009; MetaCyc RXN-8456; BRENDA BR50169
- no enzyme assigned: Apigenin <=> Vitexin
   note: enzyme not yet characterized; natural substrates
   ids: KEGG R06822
- leucoanthocyanidin reductase (EC 1.17.1.3): cis-3,4-Leucopelargonidin + NADPH + H+ <=> Afzelechin + NADP+ + H2O
   note: leucoanthocyanidin reductase   possibly intermediate (quinone methide); natural substrates
   ids: KEGG R06615; MetaCyc RXN-1481
- anthocyanidin synthase (EC 1.14.20.4) [Arabidopsis thaliana LDOX]: cis-3,4-Leucopelargonidin + 2-Oxoglutarate + Oxygen <=> Pelargonidin + Succinate + CO2 + 2 H2O
   note: Leucoanthocyanidin dioxygenase   acidification; natural substrates
   ids: KEGG R04276
- anthocyanidin synthase (EC 1.14.20.4) [Arabidopsis thaliana LDOX]: cis-3,4-Leucopelargonidin + 2-Oxoglutarate + Oxygen <=> Dihydrokaempferol + Succinate + CO2 + H2O
   note: leucocyanidin oxygenase; natural substrates
   ids: KEGG R06540
- leucoanthocyanidin reductase (EC 1.17.1.3): Leucodelphinidin + NADPH + H+ <=> (+)-Gallocatechin + NADP+ + H2O
   note: leucoanthocyanidin reductase   possibly intermediate (quinone methide); natural substrates
   ids: KEGG R06533; MetaCyc RXN-9720
- flavanone 3-dioxygenase (EC 1.14.11.9) [Arabidopsis thaliana F3H, FLS1]: eriodictyol + 2-oxoglutarate + O2 = (2R,3R)-dihydroquercetin + succinate + CO2
   note: flavanone 3beta-hydroxylase; natural substrates
   ids: KEGG R03640; MetaCyc RXN-7775; BRENDA BS288658,BS424801
- flavone synthase I (EC 1.14.20.5): pinocembrin + 2-oxoglutarate + O2 = chrysin + succinate + CO2 + H2O
   note: natural substrates
   ids: KEGG R08081; MetaCyc RXN-8379; BRENDA BS377533
- flavonol synthase (EC 1.14.20.6) [Arabidopsis thaliana FLS1, FLS3, FLS4, FLS5, FLS6]: dihydromyricetin + 2-oxoglutarate + O2 = myricetin + succinate + CO2 + H2O
   note: flavonol synthase; natural substrates
   ids: KEGG R06539; MetaCyc RXN-8450; BRENDA BS388539
- flavonol synthase (EC 1.14.20.6) [Arabidopsis thaliana FLS1, FLS3, FLS4, FLS5, FLS6]: pinobanksin + 2-oxoglutarate + O2 = galangin + succinate + CO2 + H2O
   note: natural substrates
   ids: KEGG R08082; BRENDA BS462915
- flavanone 3-dioxygenase (EC 1.14.11.9) [Arabidopsis thaliana F3H, FLS1]: Pinocembrin + 2-Oxoglutarate + Oxygen <=> Pinobanksin + Succinate + CO2
   note: natural substrates
   ids: KEGG R07993; MetaCyc RXN-7648
- flavanone 3-dioxygenase (EC 1.14.11.9) [Arabidopsis thaliana F3H, FLS1]: Pentahydroxyflavanone + 2-Oxoglutarate + Oxygen <=> Dihydromyricetin + Succinate + CO2
   note: flavanone 3beta-hydroxylase; natural substrates
   ids: KEGG R05039; MetaCyc RXN-7922
- flavone synthase I (EC 1.14.20.5): Pentahydroxyflavanone + 2-Oxoglutarate + Oxygen <=> Tricetin + Succinate + CO2 + H2O
   note: flavone synthase I; natural substrates
   ids: KEGG R06551
- flavanone 3-dioxygenase (EC 1.14.11.9) [Arabidopsis thaliana F3H, FLS1]: Butin + 2-Oxoglutarate + Oxygen <=> Fustin + Succinate + CO2
   note: natural substrates
   ids: KEGG R07997
-  (EC 1.14.13): p-Coumaroyl-CoA <=> Caffeoyl-CoA
   note: p-coumarate 3-hydroxylase; natural substrates
   ids: KEGG R07436
- chalcone isomerase (EC 5.5.1.6) [Arabidopsis thaliana CHI1, CHI2, CHI3]; no enzyme assigned: eriodictyol = eriodictyol chalcone
   note: natural substrates
   ids: KEGG R07991; BRENDA BS430162
- no enzyme assigned: Eriodictyol <=> Homoeriodictyol
   note: natural substrates
   ids: KEGG R08012
- leucoanthocyanidin reductase (EC 1.17.1.3); anthocyanidin reductase [(2S)-flavan-3-ol-forming] (EC 1.3.1.112); anthocyanidin reductase [(2R,3R)-flavan-3-ol-forming] (EC 1.3.1.77) [Arabidopsis thaliana BAN]: cyanidin + NADPH = (-)-epicatechin + NADP+
   note: anthocyanidin reductase   BANYULS; natural substrates
   ids: KEGG R06542; MetaCyc RXN-17718,RXN-17719,RXN-9725; BRENDA BS372787_WOP,BS372787,BS372788
- no enzyme assigned: Naringenin <=> Hesperetin
   note: multi-step reaction; natural substrates, multi-step reaction
   ids: KEGG R08026
- no enzyme assigned: Naringenin <=> 8-C-Glucosylnaringenin
   note: natural substrates
   ids: KEGG R08129
- chalcone isomerase (EC 5.5.1.6) [Arabidopsis thaliana CHI1, CHI2, CHI3]: Butein <=> Butin
   note: natural substrates
   ids: KEGG R07995
- no enzyme assigned: Pinocembrin <=> Pinostrobin
   note: natural substrates
   ids: KEGG R08029
- anthocyanidin reductase [(2S)-flavan-3-ol-forming] (EC 1.3.1.112); anthocyanidin reductase [(2R,3R)-flavan-3-ol-forming] (EC 1.3.1.77) [Arabidopsis thaliana BAN]: pelargonidin + 2 NADPH + H+ = (-)-epiafzelechin + 2 NADP+
   note: anthocyanidin reductase   BANYULS; natural substrates
   ids: KEGG R06541; MetaCyc RXN-9724; BRENDA BS374279
- no enzyme assigned: Pinobanksin <=> Pinobanksin 3-O-acetate
   note: natural substrates
   ids: KEGG R08028
- no enzyme assigned; chalcone isomerase (EC 5.5.1.6) [Arabidopsis thaliana CHI1, CHI2, CHI3]: homoeriodictyol = homoeriodictyol chalcone
   note: natural substrates
   ids: KEGG R07992; BRENDA BS430251
- no enzyme assigned: 8-C-Glucosylnaringenin <=> Vitexin
   note: natural substrates
   ids: KEGG R08130
Gene names in square brackets are Swiss-Prot proteins with that EC number.